Kinetic measurements of one enzymatic reaction
Escherichia coli: UDP-3-O-acyl-N-acetylglucosamine deacetylase (EC 3.5.1.108), lpxC (P0A725). Source: UDP-3-O-(R-3-hydroxymyristoyl)-N-acetylglucosamine deacetylase of Escherichia coli is a zinc metalloenzyme (PMID 10026271).
  forward direction; cofactor Zn2+
  forward direction; activated by Ni2+
  values for wildtype, pH 5.7, 30.0 °C: kcat/Km(UDP-N-acetyl-D-glucosamine) 0.28 M^-1 s^-1

Reaction: H2O + UDP-N-acetyl-D-glucosamine <-> Acetate + UDPglucosamine (SABIO-RK)